Candidate Homo sapiens genes, from OCR of the figure and alias matching: CRAT, SIRT1, CPT2, IGF1, NLRP3, CPT1A, CRP, EGR1, NEDD9, FOXO1

Caption: Proposed integrative mechanisms by which L-carnitine ameliorates metabolic dysfunction–associated steatotic liver disease (MASLD). L-carnitine enhances PPARα signaling and upregulates CPT1A and CPT2, thereby promoting mitochondrial fatty acid β-oxidation, improving mitochondrial activity, and reducing hepatic lipotoxicity while suppressing SREBP1-driven lipogenesis. In parallel, L-carnitine attenuates inflammatory signaling by inhibiting NF-κB activation and NLRP3 inflammasome assembly, resulting in reduced production of pro-inflammatory mediators (e.g., TNF-α, IL-6, IL-1β, CRP) and suppression of JNK/TLR-4 signaling. L-carnitine may also modulate insulin sensitivity through IGF1-associated AKT and p70S6K signaling and regulate hepatocellular stress responses via the EGR1/NEDD9/FAK/AKT axis as well as FOXO1-mediated autophagy and apoptosis. Collectively, these coordinated effects contribute to the amelioration of hepatic steatosis, inflammation, insulin resistance, and cellular stress, with potential implications for hepatocyte survival and disease progression, thereby attenuating MASLD progression. Symbols: → , activation or promotion; — → , pathway supported by limited or indirect evidence; –|, inhibition; ↑/↓, increase or decrease. Dashed arrows indicate mechanisms primarily supported by conference-level evidence or extrapolated from non–L-carnitine-specific studies and therefore require further experimental validation. Observations were derived from studies using L-carnitine alone or L-carnitine–containing complexes; the LC → CrAT → SREBP1 pathway reflects findings from LC-complex–based studies
Paper: L–carnitine in metabolic dysfunction-associated steatotic liver disease: mechanisms and therapeutic potential. Caili Chen, et al. Front Nutr. 2026 Mar 31;13(NA). PMC13076457, F1
Pathway figure: Proposed integrative mechanisms by which L-carnitine ameliorates metabolic dysfunction–associated steatotic liver disease (MASLD)
